guaiacol + reduced [NADH--hemoprotein reductase] + O2 = oxidized [NADH--hemoprotein reductase] + catechol + formaldehyde + H2O + H(+)
Rhea reaction RHEA:57424

Left side:
- guaiacol: CHEBI:28591; formula C7H8O2, charge 0; SMILES COc1ccccc1O
- reduced [NADH--hemoprotein reductase]: GENERIC:14893; reactive part FADH2 (CHEBI:58307)
- O2 [dioxygen]: CHEBI:15379; formula O2, charge 0; SMILES O=O
Right side:
- oxidized [NADH--hemoprotein reductase]: GENERIC:14894; reactive part FAD (CHEBI:57692)
- catechol: CHEBI:18135; formula C6H6O2, charge 0; SMILES Oc1ccccc1O
- formaldehyde: CHEBI:16842; formula CH2O, charge 0; SMILES C=O
- H2O [water]: CHEBI:15377; formula H2O, charge 0; SMILES O
- H(+) [hydron]: CHEBI:15378; formula H, charge 1; SMILES [H+]
Reaction SMILES (left to right): COC1=CC=CC=C1O.CC1=CC2=C(C=C1C)N(C[C@H](O)[C@H](O)[C@H](O)COP(=O)([O-])OP(=O)([O-])OC[C@H]1O[C@@H](N3C=NC4=C3N=CN=C4N)[C@H](O)[C@@H]1O)C1=C(N2)C(=O)NC(=O)N1.O=O>>CC1=CC2=C(C=C1C)N(C[C@H](O)[C@H](O)[C@H](O)COP(=O)([O-])OP(=O)([O-])OC[C@H]1O[C@@H](N3C=NC4=C3N=CN=C4N)[C@H](O)[C@@H]1O)C1=NC(=O)[N-]C(=O)C1=N2.OC1=C(O)C=CC=C1.[H]C([H])=O.[H]O[H].[H+]
Status: approved, chemically balanced.

Enzymes curated in Swiss-Prot (1 proteins, 1 organisms):
- Amycolatopsis sp. (strain ATCC 39116 / 75iv2): gcoA, Aromatic O-demethylase, cytochrome P450 subunit (P0DPQ7; experimental; PMID:29950589)

Literature: PMID:29950589
